Ortholog: striatin 1/3/4
KEGG ortholog K17608
Symbol: STRN1_3_4

## Pathways
  MAPK signaling pathway - fly (map04013)

## Functional classification
  KEGG Orthology (KO) > Brite Hierarchies > Protein families: metabolism > Protein phosphatases and associated proteins
  Protein phosphatases and associated proteins > Protein serine/threonine phosphatases > Phosphoprotein phosphatases (PPPs) > Protein phosphatase-2 (PP2A) > Other PP2-interacting proteins

## Genes in model organisms
  Homo sapiens (human): STRN4, STRN3, STRN
  Mus musculus (house mouse): Strn, Strn3, Strn4
  Drosophila melanogaster (fruit fly): Cka
  Caenorhabditis elegans (nematode): cash-1
  Rattus norvegicus (rat): Strn3, Strn, Strn4
  Danio rerio (zebrafish): strn4, strn3, strn
  Schizosaccharomyces pombe (fission yeast): csc3

## References
  Moreno CS et al. WD40 repeat proteins striatin and S/G(2) nuclear autoantigen are members of a novel family of calmodulin-binding proteins that associate with protein phosphatase 2A. J Biol Chem 275:5257-63 (2000) doi:10.1074/jbc.275.8.5257
  Poggeler S and Kuck U. A WD40 repeat protein regulates fungal cell differentiation and can be replaced functionally by the mammalian homologue striatin. Eukaryot Cell 3:232-40 (2004) doi:10.1128/EC.3.1.232-240.2004
